Network visualization of top primary hits
Pathway sensor-based functional genomics screening identifies modulators of neuronal activity. Alexander Herholt, et al. Sci Rep. 2018;8:17597. PMC6279925, F4

Network visualization of top primary hits. (a) Network visualization of top positive regulator hits from screen A identifies one main cluster connected by multiple protein-protein interactions as well as several unconnected hits. Gene names are shown as node titles. Node size reflects enhanced Z-score values. Edges represent known protein-protein interactions (Cytoscape/Bisogenet) and interactions with one additional interactor are shown (see Methods for details). (a,c) Network as in a, highlighting genes (orange nodes) that belong to Reactome pathway categories related to synapse-to-nucleus signalling (b, refers to Fig. , see Supplementary Table ) or those referenced in PubMed with MeSH terms related to neuronal signalling (see Methods for details on PubMed query) (c).

Possible Homo sapiens genes, matched automatically to the figure's text: PTCH2, PIWIL2, VEGFA, STXBP4, PPFIA4, OGDH, SNX2, WASF3, PPP1CA, CLK2, PPARD, TACR2, NTS, FTO, FAAP24, IL27, GCNT1, PIGM, SFRP2, NFKBIE, GPHN, BLMH, SH3GL3, CRTC1, TRPC7, CAMK4, ISLR, CDC34, KCNJ2, MAPK14, SELP, GRAP, DPYSL2, SLC25A4, MAFF, DUSP6, AHCY, SUMO1, ADCY3, DAXX, CFLAR, FZD3, CYP19A1, NUDT12, IGFBP7, IL2RB, CTPS2, ANAPC4, GDF15, CAMKK2, PKM, MOBP, MPG, PIK3C2G, UGT2A1, PROM2, NDUFS2, XCR1, RAD1, ROR2, NR1D2, IGFBP6, DOT1L, SMO, BHLHE40, MCM5, TOB2, FHL2, DIO1, TCIRG1, FGF20
